EC 1.14.19.65: (S)-cheilanthifoline synthase

Reaction catalysed:
- (S)-scoulerine + reduced [NADPH--hemoprotein reductase] + O2 = (S)-cheilanthifoline + oxidized [NADPH--hemoprotein reductase] + 2 H2O + H(+)
Other names: (S)-scoulerine oxidase (methylenedioxy-bridge-forming); CYP719A14
Comments:
- A cytochrome P450 (heme-thiolate) protein catalyzing an oxidative reaction that does not incorporate oxygen into the product.
- Forms the methylenedioxy bridge of the protoberberine alkaloid cheilanthifoline by the oxidative ring closure of adjacent phenolic and methoxy groups of scoulerine. cf. EC 1.14.19.73 which catalyzes a similar reaction at the other side of the (S)-scoulerine molecule, forming (S)-nandinine.
- Formerly EC 1.1.3.33 and EC 1.14.21.2.
Class: Oxidoreductases (EC 1.-.-.-) > Acting on paired donors, with incorporation or reduction of molecular oxygen. The oxygen incorporated need not be derived from O2 (EC 1.14.-.-) > With oxidation of a pair of donors resulting in the reduction of molecular oxygen to two molecules of water (EC 1.14.19.-)
Rhea reactions: (S)-scoulerine + reduced [NADPH--hemoprotein reductase] + O2 = (S)-cheilanthifoline + oxidized [NADPH--hemoprotein reductase] + 2 H2O + H(+) (RHEA:20485)
Cofactors recorded on its proteins: heme (2)
Pathways recorded on its proteins:
- Alkaloid biosynthesis (1)

Swiss-Prot proteins (2 in 2 organisms):
- Argemone mexicana (Mexican prickly poppy): CYP719A14 (B1NF20)
- Eschscholzia californica (California poppy): CYP719A5 (B5UAQ8)
